Curated chemical-gene interactions, Comparative Toxicogenomics Database (part 4 of 37)
Organism: Rattus norvegicus

- 1700001K19Rikl, Abcb5, Abcd4, Ackr3, Adad2, Adam4l1, Adamts8, Adh1-ps1, Aebp2, Afap1, Ahnak2, Airim, Akr1c1, Aldh1l2, Alpg, Ampd1, Ankrd33, Aoc1, Api5, Arhgap20, Arhgap44, Arl6ip6, Odad2, Bmal2, Arxes2, Atp5mc1l2, Axdnd1, B4galt3, Bcar3, Bend4, Best2, Brms1l, C1galt1, C2cd4d, Capn9, Catsperz, Ccdc194, Ccz1, Cd28, Cd46l1, Cdc42, Cdc42se2, Cdh12, Cdh17, Cdh2, Cdkal1, Ceacam11, Ceacam12, Ces2i, Chl1, Chmp5, Cldn34e, Nat8f1, Cngb3, Cntd1, Commd5, Copb1, Crtam, Crx, Cttnbp2, Cyria, Dazap2, Dbil5, Ddx21-ps11, Defb24, Defb29, Pjvk, Dhcr24, Dlat-ps1, Dlg5, Dmrtc1a, Dnah10, Dnajc8, Dorip1, Dppa5al1, Dtx2, Efhb, Eif3e, Eif4enif1, Eif4h, Eno1l3, Epha2, Ephx4, Exosc6, Fam47e, Sack1f, Fbxo7, Fgf12, Frmpd2, Galk1l1, Galnt6, Garem1, Gbgt1, Gdi2, Gem, Gle1-ps1, Glis1, Gpbp1l1, Gpc4, Gpr151, Gpx5, Gsta5, Guca2a, Gzmf, Hmgb4l7, Hoxa7, Hoxd3, Hoxd8, Hsd11b2, Hsd17b13, H2ap, Id4, Ifna16l1, Igkvl6, Igsf8, Igsf9b, Il7, Jph2, Kdsr, Klhl36, Kmt2a, Krtap24-1, Lag3, Larp1, Lce1f, Ldb3, Lhx1, Lnp1, Lrrc2, Lsmem2, Lypla2, Magea14, Mageb1l1, Mageb3, Mageb6l1, Mageb7, Mep1b, Mex3a, Mir140, Mir151b, Mir211, Mir214, Mir218-2, Mir24-1, Mir25, Mir26a1, Mir290, Mir30e, Mir328b, Mir338 (PMID 41034487)
- Mir350, Mir3551, Mir3557, Mir3564, Mir3576, Mir3583, Mir3592, Mir3596c, Mir370, Mir375, Mir379, Mir384, Mir411, Mir423, Mir429, Mir433, Mir455, Mir879, Mirlet7f-1, Mov10l1, Mr1, Mta1, Cavin4, Mycn, Myo1d, Naalad2, Nbea, Ndrg4, Ndufaf6, Ndufb11b, Nlrc3, Nme5, Nog, Npbwr1, Nudt17, Oas1e, Ofcc1, Olr1096, Olr1214, Olr1471, Olr1877, Olr193, Olr947, Olr995, Oog3-ps1, Or10ak7f, Or10g9b, Or12e14, Or13a27b, Or13p8b, Or14a257, Or14a257b, Or4b1c, Or4c15b, Or4k42b, Or51b4b, Or52ae8b, Or52e15c, Or52n2f, Or5aq7b, Or5b116b, Or5h25, Or6aa1b, Or7e171d, Or7h7b, Or8b101b, Or8b37, Or8b43b, Or8h7b, Or8k31, Luzp4, P3h3, Pcbd1, Pdyn, Pglyrp3, Phb2, Pias1, Polrmt, Ppm1d, Ppp1r14d, Prss30, Ptdss1, Ptpdc1, Qrfp, Rab11fip5, Rabgap1l, Rabl2, Ralgapa2, Rbm11, Rbp3, RGD1560986, Rgs20, Rhoxl, Rnf223, Robo2, Rora, Rpl26, Rpl30-ps7, Rps2-ps36, Saa4, Sbsn, Scd, Sdad1, Serpina3a, Serpinb6el1, Shisal1, Shld2, Slc1a1, Slc25a19l1, Slc29a4, Slc35f2, Slc6a18, Nherf2, Slco6b1, Slpi-ps1, Sppl3, Spr-ps1, Stard9, Stx1b, Syt10, Taar7e, Taf1b, Tas2r137, Tbc1d4, Tcea1, Tceal1, Tcrva8, Tdpoz1-ps11, Tdpozl1, Tesl2, Tex22, Tfcp2, Tgap1l11, Tmem114, Tmem233, Tmem39a, Tmem94, Tnpo1, Tpd52l3, Trappc3, Trav12-3, TRBV13-2, Trim45, Try10, Ttc16, Tuba1c-ps1, Tuba3a, Txk, Txn2, Txndc15 (PMID 41034487)
- Unc45b, Upk2, Usp6nl, Uspl1, Vegp2, Vom1r10, Vom1r21, Vom1r37, Vom1r38, Vom1r44, Vom1r72, Vom1r97, Vom2r13, Vom2r33, Vom2r47, Vom2r50, Vom2r61, Vom2r-ps39, Wasfl, Wdr25, Wfdc17, Yaf2, Zfp11, Zfp27, Zfp418, Zfp641, Zfp703, Zfp770, Zfp804b, Zfp839, Zfp846, Zfp964 (PMID 41034487)
- Aamp, Aars1, Actn1, Adgre5, Adgrl1, Ak2, Anapc5, Ap1m1, Aprt, Arf1, Arhgdia, Asb8, Atn1, Atxn2l, Aurkaip1, Baiap2, Bckdk, Bok, Bop1, Brf1, C1qbp, Cars1, Ccdc124, Cdc34, Cdc37, Cdk9, Chmp4bl1, Cited4, Cops9, Dapk3, Dcaf15, Dkc1, Dnajb11, Dnajc3, Dohh, Ebna1bp2, Edf1, Egfl7, Eif3b, Eif3c, Eif3d, Eif3g, Eif3i, Emg1, Eml2, Ergic3, Fam174c, Fchsd1, Fis1, Fkbp8, Flnc, Foxp4, Galk1, Gcn1, Golga2, Gorasp2, Gpaa1, Gpc1, Grik5, Gtpbp6, H2aj, Hars1, Haus7, Hdlbp, Hnrnpl, Hoxd9, Hras, Ifrd2, Impdh1, Irag1, Irak1, Itpr3, Jtb, Kank2, Kcnb1, Kcne1, Kcnk12, Kctd15, Khsrp, Klhdc8b, Kmt5a, Krt18, Letm1, Lmnb2, Lrg1, Manf, Map2k2, Mapk14, Mgat5, Mir504, Mmp17, Mpv17l2, Mrpl58, Mrps25, Msrb1, Mtss2, Mvb12a, Myrip, Ndufb11, Nelfb, Nelfe, Nop56, Nopchap1, Nsmf, Nt5c3a, Nt5c3b, Nubp2, Oas1d, Olr35, Park7, Pdap1, Pelo, Pfdn1, Phb1, Pim3, Plekhh3, Pmaip1, Polr2f, Polr2l, Ppfia1, Ppp1r13b, Psma7, Psmb4, Psmc4, Psmc5, Psmd4, Ptms, Rabep2, Rara, Rassf3, Raver1, Rbmx2, Rexo1, Rpl22, Rplp2, Rps18, Rps19, Rps3, Rps6ka4, Rpsa, RT1-Cl, RT1-M6-1, S100a16, S100a6, Sars1, Sart1, Sdhaf1, Sdhb, Sec13, Selp (PMID 33296240)
- Senp3, Serbp1, Sgta, Slc25a1, Slc43a2, Speg, Sra1, Strn4, Stx4, Syt7, Tap2, Tbc1d10a, Tbl3, Tead3, Tesk1, Tmem259, Tnfrsf12a, Tnk2, Tp53rkb, Trabd, Trim24, Tssc4, Ube2s, Unc13b, Uqcrc1, Usp5, Vps53, Vwa1, Wdr46, Wnt11, Zfp513, Zfp523, Zswim8 (PMID 33296240)
- Adsl, Ankfy1, Arpc3, Bid, Btbd1, Bub1b, Casp4, Ccng2, Cdc20, Chfr, Cks1b, Cops4, Cops5, Cops6, Cops8, Csnk1g1, Cstb, Cul4a, Dcaf1, Dcaf10, Dcaf4, Dctn5, Dctpp1, Dda1, Ddb1, Ddit3, E2f5, Erap1, Fbxw4, Fem1b, Gtf2h5, Hivep2, Hsd17b10, Ibtk, Idh1, Irf3, Kdm2a, Klhl22, Lta4h, Mcm7, Mdh1, Mdm2, Mdm4, Msmo1, Myo1e, Nans, Pak1ip1, Plk1, Plk4, Psma6, Psmb3, Rad18, Scly, Smad6, Topbp1, Tp53, Trpc4ap, Trrap, Tti1, Uimc1, Wdtc1, Zmym4, Zyg11b (PMID 26982218)
- Abcb1b, Agrn, Alpl, Apex1, Ca12, Ca3, Ccn1, Chrne, Clk4, Cpap, Cyfip2, Dennd4b, Dhx35, Dusp1, Eml5, G0s2, Gnl3, Hk3, Jund, Lonrf3, Luc7l2, Mau2, Mgat4b, Mier2, Morc3, Mt1a, Nr0b2, Olr59, Otogl, Peg3, Per1, Per2, Pnrc1, Prpf38b, Ptprf, Pwwp2a, Rbm12b, Rbm25, Rmi1, Rpl10l, Rsrp1, RT1-CE4, Slc34a2, Slc37a2, Spc24, Srsf11, Stx16, Sult1c2a, Traf3ip2, Tsku, Ttc24, Zbtb21, Zfp386, Zmym6 (PMID 35192832)
- Adgb, Arl3, Cabcoco1, Calml4, Ca2, Catip, Ccnh, Cfap144, Cfap52, Cfap57, Cfap70, Cirbp, Clasrp, Cntrl, Dnah12, Dnali1, Ezr, Gstm1, Gtf2f1, Ift74, Kif22, Krt8, Lrp2, Lsm8, Mdk, Mns1, Myl12b, Ntmt1, Pcbp2, Pdlim4, Pfdn6, Prp2l1, Psrc1, Ropn1l, Rsph1, Rsph10b, Scfd1, Sf3a3, Slc4a1ap, Spag6l, Timm44, Tjp3, Tmem212, Ttc12, Ubtd1, Vamp3 (PMID 29097150)
- Actc1, Apobec2, Atp2a1, C10h5orf47, Cdkn1a, Clec2g, Cyp2c7, Des, Dnah8, Hhatl, Hspb3, Isg15, Mybpc2, Nupr1, Or14c39b, Or5ac22, Or5an1b, Or7g89, Phf2, Pierce1, Pitx2, Prl6a1, Rnf144b, Rpl3l, Ryr1, Slc25a27, Srpk3, Tmod4, Tnfsf4, Tpm1, Ttn, Tuba4a, Vom2r7, Zfp772 (PMID 27178563)
- Anxa6, Ap1s2, Col4a1, Col6a3, Cyp51, Ecm2, Epb41l2, Gfy, Hap1, Hbb-b1, Hbbl1, Hmgn5b, 9330159F19Rikl, Klhdc7a, Leprot, Mpp2, Nwd1, Ogn, Plxnc1, Ppfibp1, Prelp, Prss56, Pygm, Rbp1, Rpl35a, Slc4a10, Snurf-ps2, Sod3, Stxbp6, Syt1, Tln1, Tmem64, Tshz2, Vma21 (PMID 38750585)
- Aadacl4fm2, Adprs, Miso1, Capn12, Cdk12, Celf6, Cltrn, Cpsf7, Ddi2, Dmd, Dtnbp1, Erich6, Fhip1a, Gdf6, Glra4, Gzmb, Or10ag52, Or10d1g, Or12e13b, Or1j16b, Or4c108b, Or4f60b, Or56a3b, Or5au1, Or5m13, Osgin2, Pdcd5l1, Prr3, Rps6ka3, Samd13, Sema6a, Spns1, Zfp74 (PMID 31129395)
- Akap12, Apoc1, Camkk1, Cpe, Cript, Cyp1b1, Dlx5, Eci1, Enpp2, Fzd1, Gstm5, Il18, Mgst1, Mir16-2, Mmadhc, Nrgn, Pias3, Pla2g1b, Postn, Ralb, Rbp4, Ret, Scd2, Snn, Tjp1, Uchl1 (PMID 12075121)
- C14h4orf36, Akr1c13, Cpeb2, Elfn2, Elp3, Exosc10, Gli4, Hba-a3, Jag2, Kdm3b, Llph, Nbas, Phf20l1, Pogz, Pyurf, Rpl29, Rps3a, Tp53bp1, Tpi1, Zc3h4, Zftraf1 (PMID 32528016)
- Aldoa, Apln, Bsn, Ckm, Cox8b, Cryab, Csn3, Csrp3, Cst11, Ddit4l, Ddx24, Fhl1, Gad1, Gas6, Klhl41, Myl2, Plin2, Scgb1d4, Synm, Wap (PMID 18180321)
- Bdkrb1, Cdkn2a, Crygs, Cym, Dppa4, Hormad1, Ighg1, Klra22, Ly49s7, Mcpt1, Mif, Mmp12, Mrpl53, Ms4a4a, Ndufa1, Sytl2, Tardbp, Tma7, U2, Uchl3 (PMID 36779543)
- Arrb1, Bag4, Bik, Camk2a, Camk2d, Dapk1, Drd2, Ereg, Kit, Nfkb1, Nos1ap, Pappa, Sema3b, Tnfrsf11b, Traf2 (PMID 24066056)
- Calb2, Capn6, Cpa1, Cyp11a1, Cyp17a1, Dhcr7, Glul, Gsta3, Gstm2, Hmgcs1, Lhcgr, Scarb1, Srpx, Star, Svs5 (PMID 15901920)
- Ak6, Cdh22, Ggt6, Hmgn5, Kcnk13, Kctd6, Lmod2, Nek2l1, Pstk, Ptma, Rpl7a, Selenow, Sox9, Vangl2 (PMID 34973380)
- Ccnd1, Ctnnb1, Dcx, Dvl1, Lef1, Lrp5, Lrp6, Nes, Neurod1, Tubb3, Wnt1 (PMID 25381574)
- Acadm, Cycs, Esrra, Esrrg, Fabp3, Lpl, Nrf1, Ppargc1a (PMID 24105817)
- Anxa1, Chrnb1, Fos, Gas5, Mmp3, Pvr, Serpinb2, Tnfsf18 (PMID 29552716)
- Apbb1ip, Ccl5, Cdkn1c, Fam110b, Fgg, Id2, Npas2 (PMID 24988533)
- Cnp, Mag, Mbp, Myrf, Olig1, Pdgfra, Plp1 (PMID 25084756)
- Acox1, Apob, Cpt1a, Ppara, Ppard, Pparg (PMID 23399309)
- Ca8, Gdf10, Gria2, Rasd2, Sfrp2, Spp1 (PMID 22504913)
- Ces1d, Cyp2d5, Cyp7b1, Hsd3b1, Hsd3b2, Plac1 (PMID 37105472)
- Elovl1, Nradd, Rasl10b, Rplp1, Rps21, Uqcr10 (PMID 27571134)
- Gck, Hnf1a, Ogdh, Pdx1, Slc2a2, Snap25 (PMID 22946080)
- Prl3b1, Prl3d1, Prl3d4, Prl4a1, Prl8a2, Prl8a3 (PMID 16323634)
- Abcg3l2, Bglap, Gpha2, Tnxa-ps1, Ugt1a3 (PMID 27257137)
- Bcl2l1, Becn1, Prkaa2, Rps6kb1, Tsc2 (PMID 27539358)
- Dlgap1, Gria1, Grin1, Ppp1r9b, Syp (PMID 24820113)
- Atp5pf, Cs, Ins2, Tfam (PMID 23328667)
- Axin1, Pax6, Porcn, Reln (PMID 25963729)
- Comt, Gsk3b, Maoa, Srd5a3 (PMID 26186136)
- Gad2, Mc3r, Mc4r, Tac3 (PMID 22957036)
- Ifng, Il12b, Il2, Tnf (PMID 18569609)
- Acaca, Adipor2, Srebf1 (PMID 28657538)
- Adh1c, Cyp2c12, Onecut1 (PMID 22842222)
- Akt1, Pdk1, Pten (PMID 27296223)
- Cav1, Kitlg, Ocln (PMID 27174447)
- Csn2, Lalba, Prlr (PMID 22349186)
- Dag1, Hdac3, Itgb1 (PMID 27697584)
- Galr2, Igfbp6, Nppc (PMID 15518916)
- Mir26a1, Mir30b, Mir99b (PMID 32701268)
- Slc25a23, Uqcrc2, Uqcrfs1 (PMID 24768697)
- Smad2, Tgfbr1, Tgfbr2 (PMID 34097993)
- Amh, Insl3 (PMID 30557795)
- Ar, Pgr (PMID 10822019)
- Cat, Gsr (PMID 22888396)
- Drd4, Slc6a3 (PMID 15079872)
- Fabp9, Ptgs2 (PMID 36835180)
- Fas, Faslg (PMID 19267065)
- Figla, H1f8 (PMID 24051130)
- H19, Igf2 (PMID 23653003)
- Hoxa10, Hoxa11 (PMID 18653720)
- Mir19a, Mir539 (PMID 38583549)
- Mki67, Pcna (PMID 23146694)
- Odf1, Tnp1 (PMID 23528252)
- Srd5a1, Srd5a2 (PMID 23405234)
- Abca1 (PMID 28859904)
- Adamts1 (PMID 28772150)
- Adipor1 (PMID 27103539)
- Alox12 (PMID 26141625)
- C3 (PMID 26788107)
- Casp3 (PMID 38006930)
- Chd2 (PMID 36803626)
- Col3a1 (PMID 34884472)
- Cygb (PMID 28721559)
- Cyp19a1 (PMID 18191889)
- Esr1 (PMID 19577632)
- Esr2 (PMID 22101008)
- Fabp4 (PMID 26088557)
- Fshb (PMID 31697385)
- Gnrh1 (PMID 23554804)
- Gpat4 (PMID 25748669)
- Gpx2 (PMID 34067838)
- Hsd17b2 (PMID 22285353)
- Hsd17b3 (PMID 20144698)
- Igf1r (PMID 37570835)
- Itgb3 (PMID 21285323)
- Kiss1 (PMID 19106226)
- Lhb (PMID 14605012)
- Lpar3 (PMID 24460192)
- Mgmt (PMID 35378123)
- Nr3c1 (PMID 25812946)
- Nr4a1 (PMID 33582411)
- Pik3cg (PMID 39617347)
- Pik3r1 (PMID 31551937)
- Pnpla2 (PMID 27806752)
- Ptgfr (PMID 23664861)
- Rac1 (PMID 32714078)
- Rassf1 (PMID 32636712)
- Sap30l (PMID 39933604)
- Slc12a5 (PMID 23440186)
- Slc5a5 (PMID 26827900)
- Sstr3 (PMID 16162846)
- Thra (PMID 27993100)
- Timp2 (PMID 27925325)
- Timp3 (PMID 15866537)
- Tpd52 (PMID 27415467)
- Ugt2b1 (PMID 12230427)
- Ulk1 (PMID 37715411)
- Vcan (PMID 29323181)
- Vegfa (PMID 19696011)
- Vim (PMID 28355696)

The compound results in increased expression of mRNA:
- 4933416E14Rikl, Aaas, Aamp, Aars1, Aasdhppt, Abca2, Abca7, Abcb10, Abcb1b, Abcb6, Abcc3, Abcd1, Abcd4, Abce1, Abcf1, Abcg1, Abhd10, Abhd12, Abhd14a, Abhd17c, Abhd18, Abhd5, Abhd6, Abhd8, Abi1, Abi2, Abo, Abo2, Abraxas1, Abt1, Abtb2, Acaa1a, Acad11, Acad8, Acadl, Acadm, Acads, Acadvl, Acap1, Acbd3, Acd, Acer2, Acly, Aco1, Acot7, Acot8, Acot9, Acp1, Acp5, Acsl1, Acsl3, Acss2, Actb, Actg1, Actl6a, Actn4, Actr10, Actr1b, Actr2, Actr3, Actr5, Acyp1, Adam15, Adam17, Adam7, Adamts4, Adamtsl5, Adar, Adarb1, Adat2, Adck2, Adcy6, Adcy9, Add3, Adgre5, Adgrg1, Adh5, Adipor1, Adipor2, Adissp, Adm, Adnp, Adora2a, Adora2b, Adpgk, Adprm, Adprs, Adsl, Aen, Afap1, Aff4, Afg2b, Afg3l2, Aftph, Aga, Agap1, Agap3, Agfg1, Agpat1, Agpat2, Agpat5, Agps, Agtpbp1, Agtrap, Ahctf1, Ahi1, Ahsa1, Ahsg, Aida, Aifm1, Aifm2, Aimp1, Aimp2, Aip, Ajap1, Ak2, Akap10, Akap17a, Akap5, Akap8, Akap8l, Akip1, Akirin1, Akirin2, Akr1a1, Akr1b1, Akr1b15, Aldh16a1, Aldh1a1, Aldh1l1, Aldh2, Aldh3b1, Aldh9a1, Aldoa, Aldoart2, Alg1, Alg10, Alg11, Alg3, Alg5, Alg8, Alg9, Alkbh2, Alkbh3, Alkbh6, Alkbh7, Alox12e, Alpl, Amacr, Ambra1 (PMID 25181051)
- Ammecr1, Ammecr1l, Ampd3, AMY2A, Amz2, Anapc2, Anapc4, Anapc5, Anapc7, Ang, Angel1, Angel2, Angptl4, Ankmy2, Ankra2, Ankrd10, Ankrd13a, Ankrd17, Ankrd24, Ankrd28, Ankrd37, Ankrd46, Ankrd50, Ankrd52, Ankrd54, Anks3, Anks4b, Ano10, Antxr2, Anxa11, Anxa2, Anxa4, Anxa5, Anxa6, Anxa7, Aox1, Ap1b1, Ap1s1, Ap2a1, Ap2a2, Ap3b1, Ap3d1, Ap3m2, Apaf1, Apba3, Apbb1, Apex1, Aph1a, Aph1b, Apip, Apln, Aplp1, Aplp2, Apol9a, App, Appbp2, Aprt, Aqr, Araf, Arcn1, Arf1, Arf3, Arf4, Arf5, Arf6, Arfgap3, Arfgef2, Arfip2, Por, Arg1, Arglu1, Arhgap12, Arhgap17, Arhgap22, Arhgap28, Arhgap32, Arhgap42, Arhgap5, Arhgdia, Arhgef1, Arhgef25, Arhgef40, Arhgef5, Arid1a, Arid2, Arid4b, Arid5a, Arl1, Arl16, Arl2bp, Arl5a, Arl5c, Arl6ip1, Arl6ip4, Arl8b, Armc1, Armc10, Armcx6, Armh4, Arpc1a, Arpc1b, Arpc2, Arpc3, Arpc5, Arpc5l, Arpp19, Arrb2, Arrdc1, Arrdc3, Art1, Art3, Artn, Arv1, Asah1, Asb6, Asb8, Ascc2, Ascl3, Ash1l, Ash2l, Asl, Asmtl, Asns, Asnsd1, Aspg, Atad1, Atad3a, Atad5, Atf1, Atf2, Atf3, Atf4, Atg101, Atg14, Atg16l2, Atg3, Atg4a, Atg4d, Atic, Atl2, Atox1, Atp11a, Atp11b, Atp13a2, Atp1a1, Atp1b1, Atp23, Atp2b1, Atp5f1a, Atp5f1b, Atp5f1c (PMID 25181051)
- Atp5if1, Atp5mc1, Atp5mc3, Atp5me, Atp5mf, Atp5mg, Atp5pb, Atp5pf, Atp6ap2, Atp6v0a1, Atp6v0a2, Atp6v0c, Atp6v0d1, Atp6v0e1, Atp6v1b2, Atp6v1c1, Atp6v1c2, Atp6v1d, Atp6v1f, Atp6v1g1, Atp6v1h, Atpaf2, Atxn10, Atxn2, Atxn7l3b, Aurkc, Axin1, Axl, Azi2, Azin1, Azin2, B2m, B3gat3, B3gnt2, B4galt3, B4galt5, B4gat1, Babam1, Bacc1, Bace2, Bach1, Bad, Bag1, Bag3, Bag6, Bak1, Bambi, Banf1, Banp, Basp1, Bax-ps1, Baz1a, Bbc3, Bbs4, Bbs5, Bbs7, Bbs9, Bcam, Bcap29, Bcap31, Bcar1, Bcas2, Bcdin3d, Bckdha, Bcl2l12, Bcl2l2, Bcl3, Bcl6, Bcl7b, Bcl9l, Bclaf3, Bcor, Bcr, Bdh1, Best2, Bet1, Bet1l, Bex4, Bgn, Bhlha15, Bhlhe40, Bhmt, Bicc1, Bicd2, Bik, Bin1, Birc2, Birc3, Blcap, Blnk, Bloc1s2, Bloc1s6, Bltp3b, Blvra, Blvrb, Bmp3, Bmpr1a, Bmpr2, Bms1, Bmyc, Bnip3, Bnip3l, Bod1, Bok, Bola2, Bola3, Borcs6, Bpgm, Bpnt2, Brat1, Brd2, Brd4, Brd7, Brd8, Brf1, Bri3, Bri3bp, Brix1, Brk1, Brox, Brpf1, Brsk2, Bsdc1, Bsg, Btbd1, Btbd10, Btf3l4, Btf3-ps11, Btg1, Btg2, Bub3, Bzw1, Bzw2, C11ORF16, C11ORF24, C11ORF58, C11ORF68, C11ORF96, C12ORF43, C14ORF119, C15ORF61, C16ORF87, C17ORF58, C18ORF32, C1galt1, C1galt1c1, C1ORF122, C1ORF174, C1ORF21, C1ORF35 (PMID 25181051)
- C1ORF52, C1ORF53, C1rl, C2, C2cd4d, C2ORF49, C3ORF38, C4ORF33, C5ORF15, C6ORF47, C6ORF62, C6ORF89, C8g, C8ORF58, C9ORF78, C9ORF85, Ca11, Caap1, Cab39, Cabcoco1, Cacfd1, Cacnb3, Cactin, Cacybp, Calr, Calu, Camk1g, Camk2g, Camp, Cand1, Capg, Capn1, Capn10, Capn2, Capn7, Capns2, Caprin1, Capza1, Capza2, Capzb, Carmil1, Carnmt1, Cars2, Caskin2, Casp12, Casp4, Casp7, Casp8ap2, Castor1, Cat, Crat, Cavin2, Cbfa2t3, Cbfb, Cblb, Cbll1, Cbr1, Cbx1, Cbx3, Cbx5, Cbx7, Ccdc112, Ccdc12, Ccdc124, Ccdc126, Ccdc136, Ccdc174, Ccdc181, Ccdc22, Ccdc28a, Ccdc28b, Ccdc47, Ccdc59, Ccdc61, Ccdc62, Ccdc68, Ccdc82, Ccdc85b, Ccdc97, Ccl19, Ccl20, Ccl24, Ccl4, Ccl7, Ccn1, Ccne1, Ccng1, Ccng2, Ccnh, Ccnl1, Ccnq, Ccnt1, Ccnyl1, Ccr10, Ccr9, Ccrl2, Ccs, Cct2, Cct3, Cct4, Cct7, Cct8, Cd164, Cd1d1, Cd200, Cd274, Cd276, Cd2ap, Cd2bp2, Cd302, Cd47, Cd48, Cd59b, Cd63, Cd68, Cd74, Cd81, Cd82, Cd83, Cd9, Cd99, Cdadc1, Cdc123, Cdc16, Cdc34, Cdc37, Cdc37l1, Cdc42bpb, Cdc42ep2, CDC42P6, Cdc42se1, Cdc5l, Cdh17, Cdh2, Cdh22, Cdh23, Cdip1, Cdk13, Cdk16, Cdk17, Cdk18, Cdk19, Cdk2, Cdk2ap2, Cdk5rap1, Cdk5rap2, Cdk5rap3, Cdk8, Nedd8, Cdk9, Cdkn1b, Xtbd1 (PMID 25181051)
- Cdkn2d, Cdpf1, Cdr2, Cdx1, Ceacam16, Ceacam9, Cebpb, Cebpd, Cebpg, Cebpz, Celf1, Cemip2, Cenatac, Cenpl, Cep15, Cep152, Cep20, Cep63, Cep68, Cep78, Cep85, Cep89, Cers2, Ces1e, Cetn2, Cfap20, Cfap418, Cfdp1, Cfl2, Cgas, Cggbp1, Cgrrf1, Ch25h, Chaf1b, Chchd2, Chchd3, Chchd5, Chchd6, Chchd7, Chd2, Cherp, Chi3l1, Chic1, Chic2, Chid1, Chka, Chkb, Chml, Chmp1b, Chmp2a, Chmp5, Chmp7, Chordc1, CHP, Chpf2, Chpt1, Chrac1, Chrd, Chrnb4, Chst10, Chst14, Chtop, Ciao1, Ciao2a, Ciao2b, Ciao3, Ciapin1, Ciart, Cib1, Cic, Cidea, Cilk1, Cirsr, Cirbp, Cisd1, Cisd2, Cited2, Cited4, Ciz1, Ckap5, Cks2, Clasrp, Clcc1, Clcf1, Clcn6, Clcnka, Cldn5, Cldnd1, Clec12a, Clic1, Clint1, Clk1, Clk2, Clk3, Clk4, Clmp, Clns1a, Clp1, Clpp, Clptm1l, Clta, Cltc, Clu, Ift38, Cmah, Cmas, Cmip, Cmpk1, Cmpk2, Cmtm7, Cnbp, Cnep1r1, Cnih4, Cnksr1, Cnksr2, Cnksr3, Cnn3, Cnnm4, Bloc1s4, Cnot1, Cnot2, Cnot3, Cnot8, Cnot9, Cnppd1, Cnpy1, Cnpy2, Cntf, Coa8, Coasy, Cog1, Cog4, Cog5, Cog6, Cog7, Cog8, Col12a1, Col20a1, Col4a3, Col4a4, Colec12, Colq, Commd10, Commd5, Commd6, Commd9, Comt, Cop1, Copa, Copb1 (PMID 25181051)
- Copb2, Cope, Copg1, Copg2, Coprs, Cops2, Cops3, Cops4, Cops5, Cops6, Cops7a, Cops7b, Copz1, Coq10b, Coq6, Coq8b, Coq9, Coro1b, mt-Co1, Cox15, Cox16, Cox17, Cox18, Cox19, Cox4i1, Cox4i2, Cox5a, Cox5b, Cox6a1, Cox6b1, Cox6b2, COX6CP3, Cox7a2, Cox7a2l, Cox7b, Coxfa4l3, Cpap, Cpd, Cpe, Cpg1, Cplx2, Cpne3, Cpne8, Cpox, Cpsf1, Cpsf2, Cpsf4, Cpsf6, Cpsf7, Cpt1c, Cpt2, Cr1l, Crbn, Creb3, Creb3l1, Creb3l2, Crebrf, Crebzf, Creld1, Creld2, Crim1, Crlf3, Crnkl1, Crtc2, Cry1, Cryzl1, Cse1l, Csf3, Csgalnact2, Csnk1a1, Csnk1g1, Csnk1g2, Csnk2a2, Csnk2b, Csrnp1, Csrnp2, Cst3, Cstb, Cstf2t, Cstf3, Cstpp1, Ctbp1, Ctbs, Ctc1, Ctcf, Ctdnep1, Ctdspl, Ctnna1, Ctnnd1, Ctps2, Ctr9, Ctsr, Ctsb, Ctsd, Ctsf, Ctsh, CTSV, Ctsz, Cttnbp2, Cttnbp2nl, Ctu2, Cul1, Cul4a, Cul5, Cul7, Cul9, Cuta, Cutc, Cwc25, Cwc27, Cx3cl1, Cxcl1, Cxcl14, Cxcl3, Ackr3, Cyb5a, Cyb5b, Cyb5r4, Cyb561a3, Cybc1, Cybrd1, Cyc1, Cyfip1, Cyld, Cym, Cyp1b1, Cyp20a1, Cyp26a1, Cyp26b1, Cyp27a1, CYP4F13, CYP4F8, Cyp51, Cyp7b1, Cyria, Cyrib, Cystm1, Cyth2, Cyth3, Daam1, Dab2, Dad1, Dagla, Dapk1, Dars2, Daxx, Dazap1, Dbr1, Dbt, Dcaf11 (PMID 25181051)
- Dcaf13, Dcaf15, Dcaf5, Dcps, Dcst2, Dctd, Dctn2, Dctn5, Dcun1d2, Dcun1d5, Dda1, Ddb1, Ddit3, Ddit4, Ddost, Ddr2, Ddx20, Ddx21, Ddx24, Ddx3y, Ddx41, Ddx42, Ddx46, Ddx5, Ddx50, Ddx52, Ddx54, Ddx56, Deaf1, Decr2, DEFB124, Degs1, Dek, Dennd10, Dennd2b, Dennd3, Dennd4b, Dennd5a, Depdc7, Derl1, Des, Desi2, Dgka, Dhcr24, Dhdds, Dhrs3, Dhx15, Dhx30, Dhx32, Dhx34, Dhx36, Dhx38, Dhx58, Dhx8, Dio3, Dipk1b, Dis3l, Disp1, Dixdc1, Dlat, Dlgap4, Dlst, Dmac1, Dmap1, Dmc1, Dnaaf5, Dnaja1, Dnaja4, Dnajb11, Dnajb4, Dnajb6, Dnajb9, Dnajc12, Dnajc15, Dnajc2, Dnajc21, Dnajc24, Dnajc25, Dnajc3, Dnajc5, Dnajc9, Dnase1l1, Dnase2, Dnpep, Dnph1, Dnttip1, Dnttip2, Dohh, Dolk, Dop1b, Dorip1, Dpagt1, Dpf1, Dpf2, Dph5, Dph7, Dpm1, Dpm2, Dpm3, Dpp3, Dpp7, Dpy19l3, Dpy30, Dpysl4, Dram2, Drg1, Drg2, Dsc2, Dstn, Dstyk, Dtnb, Dtwd1, Dtx2, Dtymk, Dus2, Dusp1, Dusp10, Dusp11, Dusp6, Dvl1, Dym, Dync1h1, Dync1i2, Dync1li2, Dync2i1, Dynlrb1, Dynlt1, Dynlt2b, Dynlt3, Dyrk2, Ebag9, Ebi3, Ebna1bp2, Ece1, Ech1, Echdc1, Echdc2, Echdc3, Echs1, Eci1, Eci2, Ecm1, Ecpas, Ecsit, Edc4, Edem2, Edf1, Edn1, Edn2, Ednrb (PMID 25181051)
- Edrf1, Eed, Eef1a1, Eef1akmt1, Eef1akmt2, Eef1b2, Eef1d, Eef1e1, Eef1g, Eef2, Eeig1, Efcab14, Efhd2, Efna1, Efnb2, Efr3a, Efs, Eftud2, Egfl7, Egfr, Egln1, Ehmt1, Ei24, Eid2, Eid2b, Eif1, Eif1ad, Eif1ax, Eif1b, Eif2ak1, Eif2ak2, Eif2ak4, Eif2b2, Eif2b3, Eif2b4, Eif2b5, Eif2d, Eif2s1, Eif2s3, Eif3b, Eif3d, Eif3g, Eif3h, Eif3i, Eif3j, Eif3k, Eif4a1, Eif4a2, Eif4b, Eif4e, Eif4e2, Eif4e3, Eif4ebp3, Eif4enif1, Eif4g1, Eif4g3, Eif4h, Eif5, Eif5a, Eif5b, Eif6, Elf3, Ell, Elmo3, Elmod2, Eloa, Elob, Eloc, Elof1, Elovl1, Elp2, Elp4, Elp5, Emc3, Emc4, Emc6, Emc7, Emc8, Emd, Emilin1, Eml5, Emp1, En1, Engase, Eno2, Eno3, Enoph1, Enpp1, Entpd5, Entpd6, Entrep1, Ep300, Epas1, Epb41, Epb41l2, Epc1, Epdr1, Epha2, Epha5, Epn1, Eprs1, Erap1, Erbin, Ercc1, Ercc3, Ercc4, Ercc6, Ercc8, Erh, Erich1, Erlec1, Ermp1, Ero1a, Erp44, Errfi1, Esd, Esrra, Esrrg, Esyt2, Etaa1, Etf1, Etfa, Etfb, Etfbkmt, Eva1c, Ewsr1, Exd2, Exoc3, Exoc3l4, Exosc1, Exosc3, Exosc4, Exosc5, Exosc7, Exosc9, Ext1, Ext2, Extl2, F11, F11r, F3, Tf, Fabp9, Faf1, Faf2, Fah, Fahd1, Fam107b, Fam110b, Fam117a, Fam117b (PMID 25181051)
- Fam120a, Fam120b, Fam133b, Fam135a, Fam149b1, Fam169a, Fam174a, Fam181b, Fam193a, Fam20c, Fam216a, Fam221a, Fam241a, Fam32a, Fam50a, Fam53a, Fam76a, Fam89a, Fam98c, Fancc, Fance, Farsa, Farsb, Fastk, Fastkd2, Fastkd3, Fbl, Fbrs, Fbxl12, Fbxl19, Fbxl4, Fbxl5, Fbxl6, Fbxo11, Fbxo22, Fbxo25, Fbxo30, Fbxo31, Fbxo33, Fbxo4, Fbxo6, Fbxo7, Fbxo8, Fbxw11, Fbxw17, Fbxw2, Fbxw4, Fbxw5, Fbxw9, Fcf1, Fcgr2a, Fcgr2b, Fcgrt, Fcho2, Fchsd2, Fdft1, Fdpsl1, Fdx1, Fdx2, Fem1a, Fem1b, Fem1c, Fermt2, Fermt3, Fgfbp3, Fgfr1, Fgfr1op2, Fgfrl1, Fgg, Fh, Fhdc1, Fhip1a, Fhip1b, Fhip2a, Fhod1, Fibp, Ficd, Fip1l1, Firrm, Fitm2, Fkbp10, Fkbp11, Fkbp1a, Fkbp4, Fkbp8, Fkrp, Fktn, Flcn, Flii, Flnb, Flnc, Flot1, Flot2, Flvcr2, Flywch1, Fmc1, Fnbp1, Fnbp4, Fndc3a, Fndc3b, Fntb, Folr1, Fosl1, Foxa2, Foxj2, Foxo3, Foxp1, Foxp4, Fpgt, Frem2, Frk, Fsaf1, Fstl3, Fth1, Ftl1, Ftsj3, Fut8, Fxr1, Fxr2, Fyn, Fzd6, Fzr1, G0s2, G3bp1, Gaa, Gab1, Gabarap, Gabarapl1, Gadd45b, Gadd45g, Gak, Galk1, Galk2, Galnt11, Galnt2, Galt, Gapdh, Gapvd1, Garre1, Gart, Gas5, Gata4, Gatad1, Gatb, Gatc, Gatd1, Gbe1, Gbf1, Gbp1, Gbp6 (PMID 25181051)
- Gca, Gcat, Gcdh, Gcfc2, Gch1, Gclc, Gdap1l1, Gde1, Gdf15, Gdf7, Gdi1, Gdi2, Gemin2, Gemin7, Get1, Get4, Gfer, Gfm1, Gfra4, Gga1, Gga3, Ggnbp2, Ggps1, Ghdc, Ghitm, Gid8, Gigyf1, Gimap9, Ginm1, Git2, Gja1, Gja4, Gjb3, Gli4, Glmn, Glmp, Glo1, Glod4, Glra2, Glrx2, Glrx3, Gls, Gls2, Gltp, Glud1, Gmds, Gmpr2, Gmps, Gnai2, Gnai3, Gnas, Gnb1, Gnb2, Gne, Gng12, Gng5, Gnl1, Gnl2, Gnl3, Gnpda2, Gnpnat1, Golga2, Golga3, Golga4, Golga5, Golgb1, Golph3, Golph3l, Golt1b, Gopc, Gorab, Gorasp1, Gorasp2, Got2, Gpaa1, Gpank1, Gpat4, Gpatch1, Gpatch11, Gpatch8, Gpbp1l1, Gpd1l, Gphn, Gpi, Gpn3, Gpr107, Gpr180, Gpr3, Gpr61, Gpr83, Gphra, Gps1, Gps2, Gpt, Gpx1, Gpx4, Gpx5, Gpx8, Gramd1a, Gramd1b, Gramd2a, Grb2, Grik5, Grina, Grk5, Grk6, Grn, Grpel1, Grpel2, Grsf1, Grwd1, Gsap, Gsdmd, Gse1, Gsk3b, Gskip, Gspt2, Gss, Gsta1, Gstk1, Gstt1, Gstt2, Gtf2a2, Gtf2b, Gtf2e1, Gtf2e2, Gtf2f1, Gtf2h1, Gtf2h4, Gtf2h5, Gtf2ird1, Gtf3c2, Gtf3c6, Gtpbp10, Gtpbp2, Gtpbp3, Gtpbp4, Guf1, Guk1, Gxylt1, Gyg1, Gypc, H1f0, H2AC7, H2aj, H2bc14, H2bc3, H2-T24, H3f3al3, H3f3c, H3f4 (PMID 25181051)
- H6pd, Hacd3, Hacl1, Hagh, Hamp, Hap1, Hapstr1, Harbi1, Hars1, Hars2, Hat1, Haus7, Hbg1, Hbp1, Hccs, Hcfc1r1, Hdac1, Hdac11, Hdac5, Hdac8, Hddc3, Hdgfl2, Hdgfl3, Hdhd2, Hdhd5, Heatr5b, Heatr6, Hebp1, Hectd1, Heg1, Helz, Hemk1, Herc1, Herc2, Herc4, Herc6, Herpud1, Hes6, Hexa, Hexd, Hexim1, Hexim2, Hgd, Hgs, Hibadh, Higd1a, Hint2, Hirip3, Hist1h2ac, Hivep2, Hivep3, HLA-DOB, HLA-DRA, HLA-E, HLA-G, Hltf, Hm13, Hmgb3, Hmgcs1, Hmgn1, HMGN1P30, Hmox1, Hmox2, HNRNPA1P8, Hnrnpab, Hnrnpc, Hnrnph3, Hnrnpk, Hnrnpl, Hnrnpul1, Hnrnpul2, Hoga1, Hoxa10, Hoxd9, Hp, Hp1bp3, Hpcal1, Hpcal4, Hpf1, Hps6, Hpse, Hrh4, Hs2st1, Hsbp1, Hscb, Hsd17b10, Hsd17b11, Hsd17b4, Hsd17b8, Hsd3b7, Hsf1, Hsf2, Hsp90aa1, Hsp90b1, Hspa13, Hspa14, Hspa5, Hspa8, Hspa9, Hspb6, Hspbap1, Hspbp1, Htatip2, Htra1, Huwe1, Hyls1, Hyou1, Hypk, Iah1, Iars1, Icam5, Ice1, Id1, Idh3b, Idh3g, Idi1, Ier2, Ier3, Ier5, Ier5l, Ifi27, Ifi27l2a, Ifi35, Ifi44, Ifi47, Ifih1, IFIT1B, Ifit3, Ifitm2, Ifitm2-ps2, Ifitm3-ps2, Ifnar1, Ifnar2, Ifnb1, Ifngr1, Ifngr2, Ifrd2, Ift172, Ift20, Ift27, Ift52, Ift57, Ift74, Iftap, Igfbp3, Igfbp4, Igfbp6, Igh-6l1, Ighmbp2, Igsf8 (PMID 25181051)
- Igtp, Ik, Ikbke, Il10rb, IL11RA, Il17ra, Il17re, Il18bp, Il19, Il36b, Il6r, Il7, Ilf3, Ilkap, Immp1l, Imp3, Impa1, Impact, Impdh2, Inafm1, Ing4, Inhba, Inip, Inpp1, Inpp5b, Inpp5f, Inppl1, Insig2, Ints13, Ints14, Ints4, Ints5, Ints8, Ip6k1, Ipmk, Ipo11, Ipo4, Ipo7, Iqsec1, Irak1, Irak2, Irf1, Irf2bpl, Irf3, Irf7, Irf9, Irgm, Irgq, Irs2, Irx1, ISCA1P1, Isca2, Isg15, Isg20, Isoc1, Ist1, Itga1, Itga5, Itgb1bp1, Itgb3bp, Itgb5, Itm2b, Itm2c, Itpa, Itpripl2, Itsn2, Ivns1abp, Jag1, Jagn1, Jak1, Jak2, Jmjd7, Josd1, Jpt2, Jtb, Ajuba, Junb, Jup, Kank1, Kank4, Kansl2, Kars1, Kat7, Katnbl1, Kcmf1, Kcne1, Kcnk6, Kcns3, Kcnt1, Kctd10, Kctd11, Kctd13, Kctd18, Kctd6, Kctd7, Kctd9, Kdelr1, Kdf1, Kdm1a, Kdm2a, Kdm2b, Kdm3a, Kdm3b, Kdm4a, Kdm5a, Kdm5b, Kdm5c, Kdm6a, Kdm6b, Kdsr, Khdc4, Khdrbs1, Khdrbs3, Kiaa0319, Kiaa0930, KIAA1143, Kiaa1191, Kiaa1958, 2510039O18Rikl, Kif16b, Kif22, Kif3c, Kifap3, Kin, Kiz, Klc4, Klf10, Klf15, Klf16, Klf5, Klf6, Klf7, Klf9, Klhdc2, Klhdc8a, Klhdc8b, Klhdc9, Klhl25, Klhl30, Klhl32, Klhl35, Klhl36, Klhl5, Klhl8, Kmt2b, Kmt5c, Kpna1, Kpna2, Krit1, Krt18 (PMID 25181051)
- Krt8, Krt8-ps1, Krtap1-5, Krtcap2, Krtcap3, Kti12, Ktn1, Kxd1, L3mbtl2, L3mbtl4, Lactb2, Lage3, Lama4, Lama5, Lamb2, Lamp2, Lamtor1, Lamtor2, Lamtor4, Lamtor5, Lancl1, Laptm4b, Larp4b, Lars1, Lars2, Las1l, Lcat, Lcp1, Ldlr, Ldlrad4, Lenep, Leng8, Leo1, Leprot, Leprotl1, Letm1, Letmd1, Lgals3, Lgals3bp, Lgals8, Lgalsl, Lgmn, Lhx1, Lias, Lifr, Lig1, Limd1, Lmcd1, Lime1, Limk1, LIMS4, Lin54, Llph, Lman1, Lman2, Lmf2, Lmna, Lmnb1, Lmo7, Lonp1, Lonp2, Lonrf3, Lox, Loxl2, Lpar6, Lpcat2, Lpcat3, Lpin3, Lrch1, Lrfn3, Lrfn4, Lrfn5, Lrg1, Lrmda, Lrp10, Lrp12, Lrp5, Lrpprc, Lrrc10b, Lrrc20, Lrrc4, Lrrc40, Lrrc41, Lrrc45, Lrrc47, Lrrc49, Lrrc4b, Lrrc57, Lrrc59, Lrrfip1, Lrrfip2, Tomt, Lsm1, Lsm11, Lsm12, Lsm14a, Lsm2, Lsm3, Lsm5, Lsm7, Lta4h, Lto1, Luc7l1, Luc7l3, Luzp1, Lxn, Ly6c, Ly9, Ly96, Lyar, Lyl1, Lypla1, Lypla2, Lyplal1, Lyset, Lysmd1, Lysmd2, Lysmd3, Lysmd4, Macf1, Macroh2a1, Mad2l1bp, Mad2l2, Maea, Maf1, Maff, Mafg, Mafk, Mageb4, Magi3, Magoh, Magohb, Magt1, Malsu1, Man2b1, Man2c1, Manbal, Manf, Map2k1, Map2k2, Map3k1, Map3k2, Map3k21, Map3k6, Map3k7, Map3k8, Map4k4, Map4k5, Map7d1, Mapk14, Mapk1ip1 (PMID 25181051)
- Mapk1ip1l, Mapk6, Mapkap1, Mapkapk3, Marchf3, Marchf5, Marchf7, Marcks, Marcksl1, Marf1, Mark1, Mark2, Mark3, Mars1, Mat2b, Mbd1, Mbip, Mbnl2, Mccc1, Mcee, Mcfd2, Mcm3ap, Mcmbp, Mcoln1, Mcrip1, Mcrip2, Mcrs1, Mcts1, Mcts2, Mcub, Mdh1, Mdh2, Mdp1, Mea1, Med1, Med10, Med15, Med17, Med18, Med19, Med21, Med23, Med24, Med25, Med27, Med28, Med30, Med31, Med4, Med6, Med8, Mef2c, Mef2d, Men1, Mepce, Mesd, Mest, Metap1, Metap2-ps1, Ntmt1, Mettl14, Mettl16, Mettl17, Mettl18, Mettl22, Mettl23, Mettl3, Mettl5, Mettl6, Mettl9, MFAP1, Mff, Mfge8, Mfn2, MFSD14A, Slc33a2, Slc61a1, Slc67a2, Mgat1, Mgat2, Mgat4a, Mgmt, Mgst1, Mgst2, Mgst3, Mia3, Micall2, Micos10, Micos13, Micu1, Mid1ip1, Mien1, Mier1, Mier2, Mier3, Mif, Mifl3, Mifl4, Miip, Mindy2, Mindy3, Minpp1, Mipep, Mitd1, Mix23, Mkln1, Mlf2, Mlh3, Mllt1, Mllt11, Mlst8, Mlx, Mlycd, Mme, Mnat1, Mob1a, Mob1b, Mob2, Mocs2, Mogs, Mon1a, Mon2, Morc3, Mov10, Moxd1, Mpc1, Mpc2, Mpdu1, Mpg, Mphosph10, Mphosph8, Mpi, Mprip, Mpv17l2, Mr1, Mras, Mre11, MRFAP1L1, Mrgbp, Mrm3, Mrpl1, Mrpl11, Mrpl12, Mrpl13, Mrpl14, Mrpl15, Mrpl16, Mrpl18, Mrpl19, Mrpl2 (PMID 25181051)
- Mrpl20, Mrpl21, Mrpl22, Mrpl24, Mrpl27, Mrpl28, Mrpl3, Mrpl34, Mrpl36, Mrpl37, Mrpl39, Mrpl4, Mrpl41, Mrpl42, Mrpl44, Mrpl46, Mrpl50, Mrpl52, Mrpl53, Mrpl54, Mrpl57, Mrpl58, Mrpl9, Mrps14, Mrps15, Mrps16, Mrps18a, Mrps18b, Mrps18c, Mrps23, Mrps24, Mrps25, Mrps26, Mrps31, Mrps34, Mrps35, Mrps7, Mrps9, Mrs2, Mrtfa, Mrto4, Ms4a15, Msantd3, Msantd4, Msc, Msh2, Msh3, Msh5, Msi2, Msl1, Msmo1, Msrb1, Mst1, Msto1, Msx1, Mt2, Mtcp1, Mterf1, Mterf4, Mtfmt, Mtfr1l, Mthfd1, Mtif2, Mtmr11, Mto1, Mtpap, Mtrex, Mtrf1, Mtrfr, Mturn, Mtx1, Mtx2, Bloc1s5, Mvb12a, Mvp, Mx1, Myadm, Mybbp1a, Mybpc2, Myc, Mycbp2, Myd88, Mydgf, Myg1, Myl12b, Myl6, Myl6b, Myl6l2, Mynn, Myo7a, Myof, Mzt2, N4bp1, N4bp2l2, Naa15, Naa30, Naa35, Naa38, Naa50, Nab2, Naca, Nacc2, Nadk, Nae1, Naga, Nagk, Nags, Nampt, Nans, Nap1l4, Nap1l6, Napa, Naprt, Narf, Nat2, Nat8b, Naxd, Naxe, Nbl1, Nbn, Ncaph2, Ncbp1, Ncbp3, Nck1, Nckap1, Nckipsd, Nucleolin, Ncoa6, Ncoa7, Ncstn, Nde1, Ndel1, Ndfip1, Ndfip2, Ndrg1, Ndst2, Ndufa1, Ndufa10, Ndufa11, Ndufa12, Ndufa2, Ndufa3, Ndufa5, Ndufa6, Ndufa8, Ndufa9, Ndufaf5, Ndufaf6, Ndufaf8, Ndufb10 (PMID 25181051)
- Ndufb11, Ndufb2, Ndufb3, Ndufb6, Ndufb7, Ndufb8, Ndufb9, Ndufc1, Ndufc2, Ndufs1, Ndufs2, Ndufs3, Ndufs4, Ndufs5, Ndufs6, Ndufs7, Ndufv1, Ndufv2, Ndufv3, Necap2, Nectin1, Nectin2, Nedd4l, Nedd9, Nek8, Nelfa, Nelfb, Nelfcd, Nelfe, Nemp1, Nepn, Rmp64, Neu1, Neu3, Nfe2l1, Nfe2l2, Nfil3, Nfkb1, Nfkb2, Nfkbib, Nfkbil1, Nfkbiz, Nfs1, Nfx1, Ngdn, Ngrn, Nhlrc1, Nifk, Ninj1, Nip7, Nipa2, Nipsnap1, Nipsnap3a, Nisch, Nit1, Nit2, Nkd2, Nkiras2, Nle1, Nlgn2, Nlk, Nmd3, Nme1, Nme2, Nmi, Nmnat2, Nmnat3, Nnat, Nnmt, Noa1, Nob1, Noc4l, Noct, Nol10, Nol3, Nol7, Nol8, Nol9, Nom1, Nono, Nop10, Nop14, Nop16, Nop53, Nop56, Nop58, Nos2, Nosip, Noxa1, Npat, Npc1, Npc2, Npepl1, Npepps, Npff, Nphp3, Nploc4, Npm1, Npr1, Nprl2, Nptx2, Nqo1, Nr1d1, Nr1h2, Nr2c1, Nr2c2ap, Nradd, Nrbf2, Nrdc, Nrf1, Nrip3, Ltap1, Nsd3, Nsdhl, Nsfl1c, Nsmaf, Nsmce1, Nsmce4a, Nsrp1, Nsun2, Nt5c3a, Nt5c3b, Nt5e, Ntpcr, Ntrk3, Nuak2, Nubp1, Nubpl, Nucb1, Nucb2, Nucks1, Nudc, Nudcd3, Nudt16l1, Nudt2, Nudt21, Nudt22, Nudt3, Nudt6, Nudt9, Nufip1, Nup133, Nup153, Nup155, Nup210, Nup37, Nup43, Nup50, Nup62, Nup85 (PMID 25181051)
- Nup93, Nxf1, Nxph4, Nxt1, Oacyl, Oard1, Oas1b, Oas1i, Oaz1, Obsl1, Ociad1, Ofd1, Ogdhl, Ogfod3, Ogfr, Olig1, Olr1, Ophn1, Oplah, Optn, Or10j7, Or13l2, OR1E26, Or4a77, Or6z5, Orai3, Orc2, Orc4, Ormdl1, Ormdl2, Osbpl2, Oser1, Osgin1, Ost4, Ostc, Ostf1, Otub1, Otud4, Otud5, Otx2, Oxa1l, Oxld1, Oxr1, Oxsm, Oxsr1, P2ry6, P3h1, P4ha2, P4hb, Pa2g4, Pabpc1, Pabpc4, Pabpn1, Pacs1, Pacsin2, Paf1, Pafah1b2, Paics, Paip2, Paip2l1, Pak1, Pak1ip1, Palm2akap2, Palb2, Pals1, Pam16, Pank1, Pank2, Pank3, Paox, Papolg, Paqr3, Pard6b, Parg, Park7, Park7-ps2, Parl, Parp14, Parp16, Parp2, Parp3, Parp6, Parp9, Paxip1, Paxx, Pbdc1, Pbx2, Pbx3, Pcbd2, Pcbp1, Pcbp2, Pcca, Pcdh18, Pcdhb3, Pced1a, Pcgf1, Pcgf3, Pcgf5, Pcgf6, Pcid2, Pcm1, Pcmt1, Pcmtd2, Pcnp, Pcnx3, Pcnx4, Pcp4l1, Pcyox1, Pdcd10, Pdcd11, Pdcd2, Pdcd2l, Pdcd4, Pdcd5, Pdcd6, Pdcl, Pdcl3, Pde2a, Pde6d, Pde7a, Pdgfa, Pdha1, Pdhb, Pdia3, Pdia4, Pdia6, Pdlim1, Pdlim4, Pdlim5, Pdpk1, Pdrg1, Pds5b, Pdxp, Pdyn, Pea15, Pebp1, Pecam1, Pecr, Peli1, Pelo, Pelp1, Pepd, Per2, Pes1, Pet100, Pex12, Pex14, Pex16, Pex19, Pex3 (PMID 25181051)

Compound: bisphenol A (MeSH C006780)
